# HLA-DQB1
Organism: Homo sapiens
Protein name: HLA class II histocompatibility antigen, DQ beta 1 chain

Receptors in cell-cell communication lists:
- CD4 (T-cell surface glycoprotein CD4): listed by CellChatDB (via LIANA), CellChatDB v2, LIANA consensus, NicheNet v2, OmniPath ligrecextra; MHC-II signalling; cell-cell contact; KEGG: hsa04514; stimulation; PMID 11535811, 16189514
- LAG3 (Lymphocyte activation gene 3 protein): listed by ICELLNET (via LIANA), ICELLNET v2, LIANA consensus, NicheNet v2; Checkpoint: Lag3; PMID 26927206, 22437870